Pathway figure: TGFB/Smad signalling pathway
Paper: Transforming growth factor-β and fibrosis. Franck Verrecchia, et al. World J Gastroenterol. 2007 Jun 14;13(22):3056-3062. PMC4172611, F2

Caption: TGF-β/Smad signalling pathway.
